YRF1-6 (SGD:S000005283)
Organism: Saccharomyces cerevisiae S288C
Type: Gene Ontology causal activity model

Annotated activities:
- YRF1-6 has DNA helicase activity [PMID 9837911]
- YRF1-6 acts in telomere maintenance via recombination [PMID 9837911]
Other statements:
- YRF1-6 (located in nucleus) [PMID 9837911]